A KEGG ortholog group

[Pathways]
  Viral genome structure (map03230)
  Viral replication (map03240)
  Virion - Ebolavirus, Lyssavirus and Morbillivirus (map03265)
  Measles (map05162)

[Functional classification]
  KEGG Orthology (KO) > Brite Hierarchies > Viral protein families > Viral proteins
  Enzymes > 2. Transferases > 2.1  Transferring one-carbon groups > 2.1.1  Methyltransferases > 2.1.1.375  NNS virus cap methyltransferase
  Enzymes > 2. Transferases > 2.7  Transferring phosphorus-containing groups > 2.7.7  Nucleotidyltransferases > 2.7.7.48  RNA-directed RNA polymerase
  Enzymes > 2. Transferases > 2.7  Transferring phosphorus-containing groups > 2.7.7  Nucleotidyltransferases > 2.7.7.88  GDP polyribonucleotidyltransferase
  Viral proteins > -ssRNA viruses > Measles virus

This ortholog is Morbillivirus RNA-directed RNA polymerase L.
KEGG ortholog K19376
Symbol: L
EC: 2.7.7.48, 3.6.1.-, 2.7.7.88, 2.1.1.375

[Cross-references]
  GO: 0003968 0004482

[References]
  Krumm SA et al. The measles virus nucleocapsid protein tail domain is dispensable for viral polymerase recruitment and activity. J Biol Chem 288:29943-53 (2013) doi:10.1074/jbc.M113.503862
